Characterised fungal biosynthetic genes: aspochalasins (FunBGCs)

Organism: Aspergillus flavipes KLA03

Genes, in cluster order
- aspoH: trans-acting enoylreductase AspoH

References: PMID 35017571